Pathway figure: Proposed model of the inhibitory effect of Ang-(1–7) during P
Paper: New Concepts in Malaria Pathogenesis: The Role of the Renin-Angiotensin System. Leandro S. Silva, et al. Front Cell Infect Microbiol. 2015;5:103. PMC4703750, Figure 1
Candidate Homo sapiens genes, from OCR of the figure and alias matching: PRKACA, PRKACB, PRKACG, PRKAR2B, PRKAR2A, PRKAR1B, PRKAR1A

Caption: Proposed model of the inhibitory effect of Ang-(1–7) during P. falciparum invasion of human erythrocytes. 1, Ang II is converted to Ang-(1–7) by ACE 2 activity; 2, Ang-(1–7) binds its specific receptor; Mas, which is expressed in the human erythrocyte membrane; 3, a signaling pathway is triggered inhibiting PKA activity; 4, decreased PKA activity impairs merozoite invasion in the erythrocytes.
